# dihydrolipoyllysine-residue (2-methylpropanoyl)transferase
EC 2.3.1.168
Class: Transferases > Acyltransferases > Transferring groups other than aminoacyl groups
Systematic name: 2-methylpropanoyl-CoA:enzyme-N6-(dihydrolipoyl)lysine S-(2-methylpropanoyl)transferase
Also called: dihydrolipoyl transacylase; enzyme-dihydrolipoyllysine:2-methylpropanoyl-CoA S-(2-methylpropanoyl)transferase; 2-methylpropanoyl-CoA:enzyme-6-N-(dihydrolipoyl)lysine S-(2-methylpropanoyl)transferase

[Reaction]
  2-methylpropanoyl-CoA + enzyme N6-(dihydrolipoyl)lysine = CoA + enzyme N6-(S-[2-methylpropanoyl]dihydrolipoyl)lysine

[Reactions in KEGG]
  (S)-2-Methylbutanoyl-CoA + Enzyme N6-(dihydrolipoyl)lysine <=> CoA + [Dihydrolipoyllysine-residue (2-methylpropanoyl)transferase] S-(2-methylbutanoyl)dihydrolipoyllysine (R03174)
  3-Methylbutanoyl-CoA + Enzyme N6-(dihydrolipoyl)lysine <=> CoA + [Dihydrolipoyllysine-residue (2-methylpropanoyl)transferase] S-(3-methylbutanoyl)dihydrolipoyllysine (R04097)
  Propanoyl-CoA + Enzyme N6-(dihydrolipoyl)lysine <=> CoA + Enzyme N6-(S-propyldihydrolipoyl)lysine (R10998)
  2-Methylpropanoyl-CoA + Enzyme N6-(dihydrolipoyl)lysine <=> CoA + [Dihydrolipoyllysine-residue (2-methylpropanoyl)transferase] S-(2-methylpropanoyl)dihydrolipoyllysine (R02662)

[Substrates]
  2-methylpropanoyl-CoA; enzyme N6-(dihydrolipoyl)lysine

[Products]
  CoA; enzyme N6-(S-[2-methylpropanoyl]dihydrolipoyl)lysine

[Pathways]
  Valine, leucine and isoleucine degradation (map00280)
  Propanoate metabolism (map00640)
  Lipoic acid metabolism (map00785)
  Metabolic pathways (map01100)
  Biosynthesis of secondary metabolites (map01110)

[Comment]
  A multimer (24-mer) of this enzyme forms the core of the multienzyme 3-methyl-2-oxobutanoate dehydrogenase complex, and binds tightly both EC 1.2.4.4, 3-methyl-2-oxobutanoate dehydrogenase (2-methylpropanoyl-transferring) and EC 1.8.1.4, dihydrolipoyl dehydrogenase. The lipoyl group of this enzyme is reductively 2-methylpropanoylated by EC 1.2.4.4, and the only observed direction catalysed by EC 2.3.1.168 is that where this 2-methylpropanoyl is passed to coenzyme A. In addition to the 2-methylpropanoyl group, formed when EC 1.2.4.4 acts on the oxoacid that corresponds with valine, this enzyme also transfers the 3-methylbutanoyl and S-2-methylbutanoyl groups, donated to it when EC 1.2.4.4 acts on the oxo acids corresponding with leucine and isoleucine.

[Orthologs]
  2-oxoisovalerate dehydrogenase E2 component (dihydrolipoyl transacylase) (DBT, bkdB, K09699): human DBT; Arabidopsis BCE2

[History]
  EC 2.3.1.168 created 2003

[References]
  Massey LK et al. Branched-chain amino acid catabolism in bacteria. Bacteriol Rev 40:42-54 (1976) PMID:773366
  Chuang DT et al. Catalytic and structural properties of the dihydrolipoyl transacylase component of bovine branched-chain alpha-keto acid dehydrogenase. J Biol Chem 259:9277-84 (1984) PMID:6746648
  Wynn RM et al. In vitro reconstitution of the 24-meric E2 inner core of bovine mitochondrial branched-chain alpha-keto acid dehydrogenase complex: requirement for chaperonins GroEL and GroES. Biochemistry 33:8962-8 (1994) PMID:7913832
  Perham RN. Swinging arms and swinging domains in multifunctional enzymes: catalytic machines for multistep reactions. Annu Rev Biochem 69:961-1004 (2000) PMID:10966480
